Type: protein
Organism: Homo sapiens

Curated causal relations that act on it:
1. CSNK2A1 (Casein kinase II subunit alpha) acts, with unknown effect, on [this protein] by phosphorylation at Ser11 (DFGFFSSsESGAPEA), Ser13 (GFFSSSEsGAPEAAE).
  Evidence (PMID 3128543; in vitro): To date, the only evidence for a functional distinction of LCa and LCb is the preferential phosphorylation of LCb, which takes place at serine residues and is mediated by coated vesicle-associated casein kinase II. As a first step toward determining the function of light chain diversity, we have mapped the in vitro phosphorylation sites on LCb. We use [32P]ATP to phosphorylate LCb within coated vesicles, followed by sequencing of 32P-labeled chymotryptic peptides thereof, to identify serine residues at positions 11 and 13 as the phosphorylation sites.
2. CSNK2A2 (Casein kinase II subunit alpha') acts, with unknown effect, on [this protein] by phosphorylation at Ser13 (GFFSSSEsGAPEAAE), Ser11 (DFGFFSSsESGAPEA).
  Evidence (PMID 3128543; in vitro): To date, the only evidence for a functional distinction of LCa and LCb is the preferential phosphorylation of LCb, which takes place at serine residues and is mediated by coated vesicle-associated casein kinase II. As a first step toward determining the function of light chain diversity, we have mapped the in vitro phosphorylation sites on LCb. We use [32P]ATP to phosphorylate LCb within coated vesicles, followed by sequencing of 32P-labeled chymotryptic peptides thereof, to identify serine residues at positions 11 and 13 as the phosphorylation sites.
3. GRK2 (G protein-coupled receptor kinase 2) acts, with unknown effect, on [this protein] by phosphorylation at Ser205 (LCDFNPKsSKQCKDV).
  Evidence (PMID 22704991; Homo sapiens): Moreover, we demonstrate that phosphorylation of ser204 in clcb is required for efficient endocytosis of a subset of gpcrs and identify g protein-coupled receptor kinase 2 (grk2) as a kinase that can phosphorylate clcb on ser204. Overexpression of clcb(s204a) specifically inhibits the endocytosis of those gpcrs whose endocytosis is grk2-dependent.

Regulated entity: CLTB
Identifier: P09497
Protein name: Clathrin light chain B